MNXR203466: reaction in the MetaNetX namespace

Reaction: UDP + mogroside V + H(+) = UDP-alpha-D-glucose + mogroside IV
Mass and charge balanced.
Compounds:
- UDP (MNXM1102128; chebi:58223), C9H11N2O12P2, charge -3, SMILES O=C1C=CN([C@@H]2O[C@H](COP(=O)([O-])OP(=O)([O-])[O-])[C@@H](O)[C@H]2O)C(=O)N1
- mogroside V (MNXM1410710; chebi:229959), C60H102O29, charge 0, SMILES C[C@H](CC[C@@H](O[C@@H]1O[C@H](CO[C@@H]2O[C@H](CO)[C@@H](O)[C@H](O)[C@H]2O)[C@@H](O)[C@H](O)[C@H]1O[C@@H]1O[C@H](CO)[C@@H](O)[C@H](O)[C@H]1O)C(C)(C)O)[C@H]1CC[C@@]2(C)[C@@H]3CC=C4[C@@H](CC[C@H](O[C@@H]5O[C@H](CO[C@@H]6O[C@H](CO)[C@@H](O)[C@H](O)[C@H]6O)[C@@H](O)[C@H](O)[C@H]5O)C4(C)C)[C@]3(C)[C@H](O)C[C@]12C
- H(+) (MNXM1; mnx:PROTON), H, charge 1, SMILES [H+]
- UDP-alpha-D-glucose (MNXM1364019; chebi:58885), C15H22N2O17P2, charge -2, SMILES O=C1C=CN([C@@H]2O[C@H](COP(=O)([O-])OP(=O)([O-])O[C@H]3O[C@H](CO)[C@@H](O)[C@H](O)[C@H]3O)[C@@H](O)[C@H]2O)C(=O)N1
- mogroside IV (MNXM1411113; chebi:230514), C54H92O24, charge 0, SMILES C[C@H](CC[C@@H](O[C@@H]1O[C@H](CO)[C@@H](O)[C@H](O)[C@H]1O[C@@H]1O[C@H](CO)[C@@H](O)[C@H](O)[C@H]1O)C(C)(C)O)[C@H]1CC[C@@]2(C)[C@@H]3CC=C4[C@@H](CC[C@H](O[C@@H]5O[C@H](CO[C@@H]6O[C@H](CO)[C@@H](O)[C@H](O)[C@H]6O)[C@@H](O)[C@H](O)[C@H]5O)C4(C)C)[C@]3(C)[C@H](O)C[C@]12C

The same reaction in each source database:
- Rhea 81935: mogroside IV + UDP-alpha-D-glucose = mogroside V + UDP + H(+)
